Text mining of the figure suggests these Homo sapiens genes: JUN, EPHB2, MAPK1, MAPK3, FOS, FOSB, JUNB, JUND, CRK, MAPK14, AIMP2, GRAP2, AHSA1, POLDIP2, MAPK11, MAPK12, MAPK13, MYC, CYLD, GABPA, NFE2L2

Caption: Schematic representation of the mechanism by which CYLD enhances oxidative stress in the heart. CYLD inhibits the antioxidant capacity of Nrf2 by blocking ERK- and p38-/AP-1, as well as c-Myc pathways, consequently enhancing oxidative stress in the heart
Paper: The Potential of Cylindromatosis (CYLD) as a Therapeutic Target in Oxidative Stress-Associated Pathologies: A Comprehensive Evaluation. Zhenzhou Huang, et al. Int J Mol Sci. 2023 May;24(9). PMC10179184, F4
Pathway figure: Mechanism by which CYLD enhances oxidative stress in the heart
